Pathway figure: Schematic model showing G10 activation of the NLRP3 inflammasome in porcine cells
Paper: The Human-Specific STING Agonist G10 Activates Type I Interferon and the NLRP3 Inflammasome in Porcine Cells. Sheng-Li Ming, et al. Front Immunol. 2020;11:575818. PMC7543045, F9
Text mining of the figure suggests these Homo sapiens genes: NLRP3, TBK1, IRF3, CASP1, IL1B, IL18

Caption: Schematic model showing G10 activation of the NLRP3 inflammasome in porcine cells. In human cells, G10 activates only type I IFN. In porcine cells, G10 also activates the NF-κB signaling pathway, which is a priming signal for NLRP3 inflammasome activation. G10 induces potassium efflux and triggers NLRP3 inflammasome activation, which negatively regulates type I IFN.
